thioredoxin pathway (NADPH)

Organism: Arabidopsis thaliana
Source: AraCyc PMN 17

Reaction steps:
1. an oxidized thioredoxin + NADPH + H+ => a reduced thioredoxin + NADP+ (EC 1.8.1.9; THIOREDOXIN-REDUCT-NADPH-RXN)
   enzyme: thioredoxin-disulfide reductase, encoded by NTRA (AT2G17420.1)
   enzyme: thioredoxin-disulfide reductase (NADPH), encoded by AT5G63030
   follows step 2
2. a protein disulfide + a reduced thioredoxin => a protein dithiol + an oxidized thioredoxin (EC 1.8.4.16; RXN-24006)
   no enzyme is linked to this step in the database

Genes (27): NTRA, GRXC1, NTRB, NTRC, ROXY1, AT2G30540, AT2G47870, AT4G15700, CXIP1, AT4G15680, AT3G21460, AT1G03020, AT2G47880, AT2G20270, AT4G15660, AT5G18600, AT4G15670, ROXY2, GRXC2, AT3G62960, GrxC5, AT3G62930, AT1G06830, AT4G15690, AT3G62950, AT5G20500, AT1G77370

Identifier: THIOREDOX-PWY
Pathway class: Thioredoxin-Reduction
References: PMID 15012197, 15642341, 8308900, 15292215, 10464247, 9724776, 20080681, 9440688, 17659286, 11012661

Summary:
Supporting evidence for this pathway in Arabidopsis thaliana col: This pathway is on the list of Common Viridiplantae Pathways (CVP) generated for the COMET project, which includes pathways that are thought to be present in all or most Viridiplantae species including algae. All UPP pathways are automatically imported into databases regardless of Pathologic predictions. Summary from MetaCyc: General Background The thiol redox system of Escherichia coli consists of the thioredoxin pathway (shown here) and the glutathione/glutaredoxin pathway (see glutathione-glutaredoxin redox reactions). Electrons from NADPH flow through these pathways via gradients in redox potentials. Thioredoxin and glutaredoxin reduce disulfide bonds by a thiol-disulfide exchange mechanism involving two active site cysteine residues in the motif CXXC (where X is any amino acid) that form either a disulfide or a dithiol. In addition to the importance of thiol redox potential [PMID 10464247], other important factors in the thiol redox system are cellular location [PMID 9724776] and the overall redox state of the cell. Both the thioredoxin and glutathione pathways appear to operate in parallel. Genetic studies in Escherichia coli have shown the two pathways to be functionally redundant during aerobic growth, although inactivation of both pathways results in unviability. Reviewed in [PMID 17659286, 18423382, 11544348]. The thioredoxin pathway is involved in reducing important cytoplasmic enzymes such as the essential ribonucleotide reductase, as well as 3'-phosphoadenosine-5'-phosphosulfate reductase and methionine sulfoxide reductases A and B. Escherichia coli thioredoxin also binds to bacteriophage T7 DNA polymerase and serves as its processivity factor for polymerization during phage growth ([PMID 20080681] and in [PMID 9440688]). In addition, many other proteins that may interact with thioredoxin have been identified [PMID 15502869, 15004283]. Thioredoxin is also involved in a pathway for the trans-membrane transfer of reducing potential from the cytoplasm to the periplasm to reduce the protein disulfide isomerase DbsC [PMID 9352906, 19258316]. After acting as a reductant, disulfide-containing oxidized thioredoxin is reduced back to a dithiol by thioredoxin reductase, an FAD-containing, NADPH-dependent enzyme. Reviewed in [PMID 17659286]. The thiol redox system is present in taxonomic groups from archaea to man. However, despite structural and mechanistic similariteis between prokaryotic and eukaryotic thiol redox systems, their overall cellular functions differ (reviewed in [PMID 17659286] and [PMID 11012661]). About This Pathway In this pathway diagram, clicking on the protein class named "a reduced thioredoxin" will display a page showing two instances of this class named reduced thioredoxin 2 and reduced thioredoxin 1. These proteins are the products of Escherichia coli genes trxC and trxA, respectively. Clicking on either of the instance names will display a page showing some structural and functional properties of the respective protein. Again in the pathway diagram, clicking on the protein class named "an oxidized thioredoxin" will display a page showing two instances of this class named oxidized thioredoxin 1 and oxidized thioredoxin 2. Note that in the gene-reaction schematic shown on this page the reduced thioredoxins are considered to be the direct gene products and their oxidized forms are shown separately as modified forms of the gene products. In Escherichia coli TrxA is a more well studied thiol-disulfide oxidoreductase than TrxC (Trx2). TrxC was identified later as a novel thioredoxin that forms a subfamily of the TrxA protein family. The gene encoding TrxC is under control of the transcriptional regulator OxyR which responds to oxidative stress, although the biological role of TrxC remains to be fully elucidated [PMID 9388228, 12952960].
